EC 3.1.6.10: chondro-6-sulfatase (BRENDA)
Reaction: 4-deoxy-beta-D-gluc-4-enuronosyl-(1->3)-N-acetyl-D-galactosamine 6-sulfate + H2O = 4-deoxy-beta-D-gluc-4-enuronosyl-(1->3)-N-acetyl-D-galactosamine + sulfate
Class: Hydrolases > Acting on ester bonds > Sulfuric-ester hydrolases
Synonyms: sulfatase, chondro-6-
BRENDA pathways: sulfated glycosaminoglycan metabolism
MetaCyc pathways: chondroitin sulfate degradation I (bacterial)

Protein in Proteus vulgaris: studied in [Yamagata 1968, Pervin 1993, Sugahara 1996]
Natural substrates and products in Proteus vulgaris: 4-deoxy-beta-D-gluc-4-enuronosyl-(1,4)-N-acetyl-D-galactosamine 6-sulfate + H2O -> 4-deoxy-beta-D-gluc-4-enuronosyl-(1,4)-N-acetyl-D-galactosamine + sulfate + 2 H+ (acts on saturated and unsaturated analogue and N-acetyl-D-galactosamine 4,6-disulfate, but not on higher oligosaccharides nor any 4-sulfate) [Yamagata 1968]; 4-deoxy-beta-D-gluc-4-enuronosyl-(1,4)-N-acetyl-D-galactosamine 6-sulfate + H2O -> 4-deoxy-beta-D-gluc-4-enuronosyl-(1,4)-N-acetyl-D-galactosamine + sulfate + 2 H+ [Pervin 1993]; 4-deoxy-beta-D-gluc-4-enuronosyl-(1,4)-N-acetyl-D-galactosamine 6-sulfate + H2O -> 4-deoxy-beta-D-gluc-4-enuronosyl-(1,4)-N-acetyl-D-galactosamine + sulfate + 2 H+ (acts also at the reducing ends of hexasaccharides) [Sugahara 1996]
Substrates and products in Proteus vulgaris: 4-deoxy-beta-D-gluc-4-enuronosyl-(1,4)-N-acetyl-D-galactosamine 6-sulfate + H2O -> 4-deoxy-beta-D-gluc-4-enuronosyl-(1,4)-N-acetyl-D-galactosamine + sulfate + 2 H+ [Yamagata 1968]; acetylchondrosin 6-sulfate + H2O -> acetylchondrosin + sulfate (saturated analogue) [Yamagata 1968]; N-acetyl-D-galactosamine 4,6-disulfate + H2O -> N-acetyl-D-galactosamine 4-sulfate + sulfate [Yamagata 1968]; 4-deoxy-alpha-threo-hex-enopyranosyluronic acid-(1-3)-beta-D-2-deoxy-2-aminogalactopyranose 4,6-disulfate + H2O -> 4-deoxy-alpha-threo-hex-enopyranosyluronic acid-(1-3)-beta-D-2-deoxy-2-aminogalactopyranose 4-sulfate + sulfate (with capillary electrophoresis) [Pervin 1993]; 4-deoxy-alpha-threo-hex-enopyranosyluronic acid-(1-3)-beta-D-2-deoxy-2-aminogalactopyranose 6-sulfate + H2O -> 4-deoxy-alpha-threo-hex-enopyranosyluronic acid-(1-3)-beta-D-2-deoxy-2-aminogalactopyranose + sulfate (with capillary electrophoresis) [Pervin 1993]; 4-deoxy-alpha-threo-hex-enopyranosyluronic acid-(1-3)-beta-D-2-deoxy-2-aminogalactopyranose 6-sulfate + H2O -> 4-deoxy-alpha-threo-hex-enopyranosyluronic acid-(1-3)-beta-D-2-deoxy-2-aminogalactopyranose + sulfate (chondroitin sulfate or dermatan sulfate derived disaccharides) [Pervin 1993]; 4-deoxy-alpha-threo-hex-enopyranosyluronic acid-2-sulfate-(1-3)-beta-D-2-deoxy-2-aminogalactopyranose 4,6-disulfate + H2O -> 4-deoxy-alpha-threo-hex-enopyranosyluronic acid-2-sulfate-(1-3)-beta-D-2-deoxy-2-aminogalactopyranose 4-sulfate + sulfate (with capillary electrophoresis) [Pervin 1993]; 4-deoxy-alpha-threo-hex-enopyranosyluronic acid-2-sulfate-(1-3)-beta-D-2-deoxy-2-aminogalactopyranose 6-sulfate + H2O -> 4-deoxy-alpha-threo-hex-enopyranosyluronic acid-2-sulfate-(1-3)-beta-D-2-deoxy-2-aminogalactopyranose + sulfate (with capillary electrophoresis) [Pervin 1993]; 4-deoxy-alpha-threo-hex-enopyranosyluronic acid-2-sulfate-(1-3)-beta-D-2-deoxy-2-aminogalactopyranose 6-sulfate + H2O -> 4-deoxy-alpha-threo-hex-enopyranosyluronic acid-2-sulfate-(1-3)-beta-D-2-deoxy-2-aminogalactopyranose + sulfate (disulfated chondroitin sulfate or dermatan sulfate derived disaccharides) [Pervin 1993]; glucuronic acid 6-sulfate + H2O -> glucuronic acid + sulfate (no activity on tetrasaccharides) [Sugahara 1996]; glucuronic acid 6-sulfate + H2O -> glucuronic acid + sulfate (acts preferentially at the reducing end of hexasaccharides) [Sugahara 1996]
Activators (+) in Proteus vulgaris: acetate [Yamagata 1968]
Specific activity in Proteus vulgaris: 4.75 µmol/min/mg [Yamagata 1968]
pH optimum in Proteus vulgaris: 7.5 [Yamagata 1968]
Temperature optimum in Proteus vulgaris: 37 °C (assay) [Sugahara 1996]
Purification in Proteus vulgaris: copurification with chondroitinase ABC [Yamagata 1968]; partial [Yamagata 1968]

Natural substrates and products in Proteus vulgaris NCTC 4636: 4-deoxy-beta-D-gluc-4-enuronosyl-(1,4)-N-acetyl-D-galactosamine 6-sulfate + H2O -> 4-deoxy-beta-D-gluc-4-enuronosyl-(1,4)-N-acetyl-D-galactosamine + sulfate + 2 H+ (acts on saturated and unsaturated analogue and N-acetyl-D-galactosamine 4,6-disulfate, but not on higher oligosaccharides nor any 4-sulfate) [Yamagata 1968]
Substrates and products in Proteus vulgaris NCTC 4636: 4-deoxy-beta-D-gluc-4-enuronosyl-(1,4)-N-acetyl-D-galactosamine 6-sulfate + H2O -> 4-deoxy-beta-D-gluc-4-enuronosyl-(1,4)-N-acetyl-D-galactosamine + sulfate + 2 H+ [Yamagata 1968]; acetylchondrosin 6-sulfate + H2O -> acetylchondrosin + sulfate (saturated analogue) [Yamagata 1968]; N-acetyl-D-galactosamine 4,6-disulfate + H2O -> N-acetyl-D-galactosamine 4-sulfate + sulfate [Yamagata 1968]

References:
[Yamagata 1968] Yamagata, T.; Saito, H.; Habuchi, O.; Suzuki, S. Purification and properties of bacterial chondroitinases and chondrosulfatases (1968), J. Biol. Chem., 243, 1523-1535.
[Pervin 1993] Pervin, A.; Gu, K.; Linhardt, R.J. Capillary electrophoresis to measure sulfoesterase activity on chondroitin sulfate and heparin derived disaccharides (1993), Appl. Theor. Electrophor., 3, 297-303.
[Sugahara 1996] Sugahara, K.; Kojima, T. Specificity studies of bacterial sulfatases by means of structurally defined sulfated oligosaccharides isolated from shark cartilage chondroitin sulfate D (1996), Eur. J. Biochem., 239, 865-870.